EC 2.4.1.38, beta-N-acetylglucosaminylglycopeptide beta-1,4-galactosyltransferase (SABIO-RK enzyme)
Other names: glycoprotein beta-galactosyltransferase; UDP-galactose:N-acetyl-beta-D-glucosaminylglycopeptide 4-beta-galactosyltransferase; UDP-galactose---glycoprotein galactosyltransferase; glycoprotein 4-beta-galactosyl-transferase; beta-N-acetyl-beta1-4-galactosyltransferase; thyroid glycoprotein beta-galactosyltransferase; thyroid galactosyltransferase; uridine diphosphogalactose-glycoprotein galactosyltransferase; beta-N-acetylglucosaminyl-glycopeptide beta-1,4-galactosyltransferase; GalT; UDP-galactose:N-acetyl-beta-D-glucosaminylglycopeptide beta-1,4-galactosyltransferase
Class: Transferases > Glycosyltransferases > Hexosyltransferases

Reactions measured:
- UDPgalactose + N-Acetyl-beta-D-glucosaminyl-glycopeptide <-> UDP + beta-D-Galactosyl-1,4-N-acetyl-beta-D-glucosaminylglycopeptide
- UDPglucose + N-Acetylglucosamine <-> UDP + beta-D-Glucosyl-1,4-N-acetylglucosamine
- UDPgalactose + N-Acetylglucosamine <-> UDP + N-Acetyllactosamine
- UDPgalactose + Fetuin <-> UDP + Fetuin